MNXR129510: reaction in the MetaNetX namespace

Reaction: NADH + 2,4-Didehydro-3-deoxy-L-fuconate = 2-dehydro-3-deoxy-L-fuconate + NAD(+)
Not balanced or not checked.
EC numbers: 1.1.1

The same reaction in each source database:
- SABIO-RK 10201: NAD+ + 2-Dehydro-3-deoxy-L-fuconate = NADH + H+ + 2,4-Didehydro-3-deoxy-L-fuconate
